Reaction: Phenyl octa 2 enoyl CoA (MNXM1094014) + FADH2 (MNXM1105762) = Phenyl Octanoyl CoA Phe C80CoA (MNXM1094015) + FAD (MNXM1364149)
Not balanced or not checked.
Compounds:
- Phenyl octa 2 enoyl CoA (MNXM1094014; biggM:pocta2coa)
- FADH2 (MNXM1105762; chebi:58307), C27H33N9O15P2, charge -2, SMILES CC1=CC2=C(C=C1C)N(C[C@H](O)[C@H](O)[C@H](O)COP(=O)([O-])OP(=O)([O-])OC[C@H]1O[C@@H](N3C=NC4=C3N=CN=C4N)[C@H](O)[C@@H]1O)C1=C(N2)C(=O)NC(=O)N1
- Phenyl Octanoyl CoA Phe C80CoA (MNXM1094015; biggM:poctacoa)
- FAD (MNXM1364149; chebi:57692), C27H33N9O15P2, charge 0, SMILES CC1=CC2=C(C=C1C)N(C[C@H](O)[C@H](O)[C@H](O)COP(=O)(O)OP(=O)(O)OC[C@H]1O[C@@H](N3C=NC4=C3N=CN=C4N)[C@H](O)[C@@H]1O)C1=NC(=O)NC(=O)C1=N2

The same reaction in each source database:
- BiGG: Flavin adenine dinucleotide reduced + Phenyl octa 2 enoyl CoA = Flavin adenine dinucleotide oxidized + Phenyl Octanoyl CoA Phe C80CoA

Names: Acyl CoA dehydrogenase Phenyloctanoyl CoA

Source identifiers: BiGG ACOAD14f
MetaNetX MNXR154234
